Immunomodulatory effects of ER stress in cancer cells
Endoplasmic reticulum stress responses in anticancer immunity. Sung-Min Hwang, et al. Nat Rev Cancer. 2025 Sep;25(9). PMC12486299, F2

The tumour microenvironment (TME), characterized by hypoxia, oxidative stress and nutrient deprivation, compromises the protein-folding capacity of the endoplasmic reticulum (ER), leading to the accumulation of misfolded proteins. This triggers activation of ER stress sensors protein kinase RNA-like ER kinase (PERK), inositol-requiring enzyme 1α (IRE1α) and activating transcription factor (ATF6) in cancer cells, which can modulate antitumour immunity. a, PERK activation phosphorylates eukaryotic initiation factor 2α (eIF2α), suppressing global translation and inhibiting major histocompatibility complex I (MHC-I) expression. The loss of PERK in melanoma cells induces SEC61β-dependent paraptosis, an alternative cell death pathway characterized by vacuolation and damage to the ER and mitochondria, and triggers immunogenic cell death (ICD), promoting long-term antitumour immunity through type I interferon (IFN-I) secretion by dendritic cells. IFN-I production promotes common monocyte precursor (cMoP) recruitment to the tumour and enhances their local differentiation into dendritic cells that prime antitumour CD8+ T cells. b, Activation of the IRE1α–XBP1s axis in breast cancer cells promotes expression of interleukin 6 (IL-6), IL-8, C-X-C motif chemokine ligand 1 (CXCL1), granulocyte–macrophage colony-stimulating factor (GM-CSF) and transforming growth factor-β (TGFβ). These cytokines facilitate the accumulation of cancer-associated fibroblasts and myeloid-derived suppressor cells in triple-negative breast cancer (TNBC) models, blunting immune surveillance. Generation of XBP1s by IRE1α also inhibits expression of natural killer (NK) group 2 member D (NKG2D) ligands, such as MHC-I polypeptide-related sequence A (MICA), by suppressing E2F1 that is responsible for MICA expression. Engagement of MICA would induce activating signals in NK cells and trigger NK cell-mediated cytotoxicity that eliminates cancer cells. Activation of IRE1α in melanoma cells has been shown to upregulate programmed cell death 1 ligand 1 (PDL1) expression. Similarly, in TNBC cells, ER stress was shown to enhance PDL1 stability through its interaction with the ER chaperone binding-immunoglobulin protein (BiP), but whether this is specifically mediated by IRE1α remains unclear (indicated with a dashed line). IRE1α–XBP1s also sustains expression of prostaglandin E synthase (Ptges, encoding microsomal prostaglandin E synthase-1 (mPGES1)) in lung cancer cells, enabling prostaglandin E2 (PGE2)-driven immunosuppression in the TME. Beyond generating XBP1s, IRE1α also cleaves select mRNAs through regulated IRE1α-dependent decay (RIDD). This activity prevents double-stranded RNA (dsRNA) accumulation in docetaxel-treated TNBC cells, thus preventing Z-DNA-binding protein 1 (ZBP1)-mediated NOD-like receptor family, pyrin domain-containing 3 (NLRP3) activation and pyroptosis, a lytic, pro-inflammatory form of programmed cell death triggered by inflammasome activation. Inhibition of the IRE1α RNase domain enables pyroptosis, enhances CD8+ T cell infiltration, and sensitizes TNBC tumours to ICB and taxane-based chemotherapy. c, ATF6 activation in colon epithelial cells promotes a less structured mucosal layer and is therefore more permeable to bacterial penetration. This leads to microbiota dysbiosis, innate immune infiltration and inflammation, facilitating tumorigenesis. In mice expressing a constitutively active form of ATF6 (nATF6IEC), this was shown to be mediated by myeloid differentiation primary response 88 (MyD88) and TIR-domain-containing adaptor inducing interferon-β (TRIF)-dependent signal transducer and activator 3 (STAT3) activation. This could be reversed by antibiotics, thus linking ATF6 activation to microbiome-driven immune modulation. Yet the current understanding of ATF6 in tumour-related immune regulation is limited. In mouse B16 melanoma and RAS-driven lung cancer cells, severe ER stress leads to calreticulin translocation from the ER to the cell membrane. The externalized calreticulin (ecto-CRT) is recognized by NK cells and enhances elimination of ER-stressed cancer cells, but the precise ER stress sensor mediating this process is unknown (indicated by a dashed line). HMGB1, high-mobility group box 1; moDC, monocytic-lineage inflammatory dendritic cell; TLR, toll-like receptor

Text mining of the figure suggests these Homo sapiens genes: EIF2A, PTGES, HMGB1, CXCL1, XBP1, E2F1, MICA, ZBP1, STAT3, MYD88, ATF6
